Tetradecanoylphorbol Acetate (part 6 of 18)
Oryctolagus cuniculus, Comparative Toxicogenomics Database, MeSH D013755

- [Tetradecanoylphorbol Acetate co-treated with Ionomycin] results in decreased expression of EPG5 mRNA (PMID 25613284)
- [Tetradecanoylphorbol Acetate co-treated with Ionomycin] results in decreased expression of EPHA1 mRNA (PMID 25613284)
- [Tetradecanoylphorbol Acetate co-treated with Ionomycin] results in increased expression of EPHB3 mRNA (PMID 25613284)
- [Tetradecanoylphorbol Acetate co-treated with Ionomycin] results in decreased expression of EPHX1 mRNA (PMID 25613284)
- [Tetradecanoylphorbol Acetate co-treated with Ionomycin] results in increased expression of EPHX4 mRNA (PMID 25613284)
- [Tetradecanoylphorbol Acetate co-treated with Ionomycin] results in increased expression of EPRS1 mRNA (PMID 25613284)
- [Tetradecanoylphorbol Acetate co-treated with Ionomycin] results in decreased expression of EPS15 mRNA (PMID 25613284)
- [Tetradecanoylphorbol Acetate co-treated with Ionomycin] results in increased expression of EPS8 mRNA (PMID 25613284)
- [Tetradecanoylphorbol Acetate co-treated with Ionomycin] results in decreased expression of EPSTI1 mRNA (PMID 25613284)
- [Tetradecanoylphorbol Acetate co-treated with Ionomycin] results in decreased expression of ERAP1 mRNA (PMID 25613284)
- [Tetradecanoylphorbol Acetate co-treated with Ionomycin] results in decreased expression of ERCC6 mRNA (PMID 25613284)
- [Tetradecanoylphorbol Acetate co-treated with Ionomycin] results in increased expression of ERCC6L mRNA (PMID 25613284)
- [Tetradecanoylphorbol Acetate co-treated with Ionomycin] results in increased expression of EREG mRNA (PMID 25613284)
- [Tetradecanoylphorbol Acetate co-treated with Ionomycin] results in decreased expression of ERG mRNA (PMID 25613284)
- [Tetradecanoylphorbol Acetate co-treated with Ionomycin] results in increased expression of ERI1 mRNA (PMID 25613284)
- [Tetradecanoylphorbol Acetate co-treated with Ionomycin] results in increased expression of ERI2 mRNA (PMID 25613284)
- [Tetradecanoylphorbol Acetate co-treated with Ionomycin] results in decreased expression of ERLEC1 mRNA (PMID 25613284)
- [Tetradecanoylphorbol Acetate co-treated with Ionomycin] results in decreased expression of ERLIN2 mRNA (PMID 25613284)
- [Tetradecanoylphorbol Acetate co-treated with Ionomycin] results in decreased expression of ERN1 mRNA (PMID 25613284)
- [Tetradecanoylphorbol Acetate co-treated with Ionomycin] results in increased expression of ERO1A mRNA (PMID 25613284)
- [Tetradecanoylphorbol Acetate co-treated with Ionomycin] results in decreased expression of ERO1B mRNA (PMID 25613284)
- [Tetradecanoylphorbol Acetate co-treated with Ionomycin] results in decreased expression of ERP27 mRNA (PMID 25613284)
- [Tetradecanoylphorbol Acetate co-treated with Ionomycin] results in decreased expression of ERP29 mRNA (PMID 25613284)
- [Tetradecanoylphorbol Acetate co-treated with Ionomycin] results in increased expression of ERRFI1 mRNA (PMID 25613284)
- [Tetradecanoylphorbol Acetate co-treated with Ionomycin] results in increased expression of ESCO2 mRNA (PMID 25613284)
- [Tetradecanoylphorbol Acetate co-treated with Ionomycin] results in increased expression of ESF1 mRNA (PMID 25613284)
- [Tetradecanoylphorbol Acetate co-treated with Ionomycin] results in decreased expression of ESM1 mRNA (PMID 25613284)
- [Tetradecanoylphorbol Acetate co-treated with Ionomycin] affects the expression of ESPL1 mRNA (PMID 25613284)
- [Tetradecanoylphorbol Acetate co-treated with Ionomycin] results in decreased expression of ESRP2 mRNA (PMID 25613284)
- [Tetradecanoylphorbol Acetate co-treated with Ionomycin] results in decreased expression of ESYT1 mRNA (PMID 25613284)
- [Tetradecanoylphorbol Acetate co-treated with Ionomycin] results in increased expression of ESYT2 mRNA (PMID 25613284)
- [Tetradecanoylphorbol Acetate co-treated with Ionomycin] results in increased expression of ETF1 mRNA (PMID 25613284)
- [Tetradecanoylphorbol Acetate co-treated with Ionomycin] results in increased expression of ETFA mRNA (PMID 25613284)
- [Tetradecanoylphorbol Acetate co-treated with Ionomycin] results in decreased expression of ETFBKMT mRNA (PMID 25613284)
- [Tetradecanoylphorbol Acetate co-treated with Ionomycin] results in increased expression of ETFDH mRNA (PMID 25613284)
- [Tetradecanoylphorbol Acetate co-treated with Ionomycin] results in decreased expression of ETS1 mRNA (PMID 25613284)
- [Tetradecanoylphorbol Acetate co-treated with Ionomycin] results in decreased expression of ETS2 mRNA (PMID 25613284)
- [Tetradecanoylphorbol Acetate co-treated with Ionomycin] results in increased expression of ETV1 mRNA (PMID 25613284)
- [Tetradecanoylphorbol Acetate co-treated with Ionomycin] results in decreased expression of ETV2 mRNA (PMID 25613284)
- [Tetradecanoylphorbol Acetate co-treated with Ionomycin] results in increased expression of ETV5 mRNA (PMID 25613284)
- [Tetradecanoylphorbol Acetate co-treated with Ionomycin] results in decreased expression of ETV6 mRNA (PMID 25613284)
- [Tetradecanoylphorbol Acetate co-treated with Ionomycin] results in decreased expression of EVI2A mRNA (PMID 25613284)
- [Tetradecanoylphorbol Acetate co-treated with Ionomycin] results in decreased expression of EVI5L mRNA (PMID 25613284)
- [Tetradecanoylphorbol Acetate co-treated with Ionomycin] results in increased expression of EXO1 mRNA (PMID 25613284)
- [Tetradecanoylphorbol Acetate co-treated with Ionomycin] results in decreased expression of EXOC1 mRNA (PMID 25613284)
- [Tetradecanoylphorbol Acetate co-treated with Ionomycin] results in decreased expression of EXOC3 mRNA (PMID 25613284)
- [Tetradecanoylphorbol Acetate co-treated with Ionomycin] results in decreased expression of EXOC6 mRNA (PMID 25613284)
- [Tetradecanoylphorbol Acetate co-treated with Ionomycin] results in increased expression of EXOSC10 mRNA (PMID 25613284)
- [Tetradecanoylphorbol Acetate co-treated with Ionomycin] results in increased expression of EXOSC3 mRNA (PMID 25613284)
- [Tetradecanoylphorbol Acetate co-treated with Ionomycin] results in increased expression of EXOSC5 mRNA (PMID 25613284)
- [Tetradecanoylphorbol Acetate co-treated with Ionomycin] results in increased expression of EXOSC8 mRNA (PMID 25613284)
- [Tetradecanoylphorbol Acetate co-treated with Ionomycin] results in increased expression of EXOSC9 mRNA (PMID 25613284)
- [Tetradecanoylphorbol Acetate co-treated with Ionomycin] results in decreased expression of EXT1 mRNA (PMID 25613284)
- [Tetradecanoylphorbol Acetate co-treated with Ionomycin] results in increased expression of EYA2 mRNA (PMID 25613284)
- [Tetradecanoylphorbol Acetate co-treated with Ionomycin] results in increased expression of EZH2 mRNA (PMID 25613284)
- [Tetradecanoylphorbol Acetate co-treated with Ionomycin] results in increased expression of EZR mRNA (PMID 25613284)
- [Tetradecanoylphorbol Acetate co-treated with Ionomycin] results in decreased expression of F11R mRNA (PMID 25613284)
- [Tetradecanoylphorbol Acetate co-treated with Ionomycin] results in decreased expression of F2 mRNA (PMID 25613284)
- [Tetradecanoylphorbol Acetate co-treated with Ionomycin] results in decreased expression of F2R mRNA (PMID 25613284)
- [Tetradecanoylphorbol Acetate co-treated with Ionomycin] results in increased expression of F3 mRNA (PMID 25613284)
- [Tetradecanoylphorbol Acetate co-treated with Ionomycin] results in decreased expression of F5 mRNA (PMID 25613284)
- [Tetradecanoylphorbol Acetate co-treated with Ionomycin] results in increased expression of FABP4 mRNA (PMID 25613284)
- [Tetradecanoylphorbol Acetate co-treated with Ionomycin] results in increased expression of FABP5 mRNA (PMID 25613284)
- [Tetradecanoylphorbol Acetate co-treated with Ionomycin] results in decreased expression of FAH mRNA (PMID 25613284)
- [Tetradecanoylphorbol Acetate co-treated with Ionomycin] results in decreased expression of FAIM mRNA (PMID 25613284)
- [Tetradecanoylphorbol Acetate co-treated with Ionomycin] results in increased expression of FAM107B mRNA (PMID 25613284)
- [Tetradecanoylphorbol Acetate co-treated with Ionomycin] results in decreased expression of FAM111A mRNA (PMID 25613284)
- [Tetradecanoylphorbol Acetate co-treated with Ionomycin] results in increased expression of FAM114A2 mRNA (PMID 25613284)
- [Tetradecanoylphorbol Acetate co-treated with Ionomycin] results in decreased expression of FAM118B mRNA (PMID 25613284)
- [Tetradecanoylphorbol Acetate co-treated with Ionomycin] results in decreased expression of FAM120B mRNA (PMID 25613284)
- [Tetradecanoylphorbol Acetate co-treated with Ionomycin] results in increased expression of FAM133B mRNA (PMID 25613284)
- [Tetradecanoylphorbol Acetate co-treated with Ionomycin] results in decreased expression of FAM135A mRNA (PMID 25613284)
- [Tetradecanoylphorbol Acetate co-treated with Ionomycin] results in increased expression of FAM136A mRNA (PMID 25613284)
- [Tetradecanoylphorbol Acetate co-treated with Ionomycin] results in increased expression of FAM13A mRNA (PMID 25613284)
- [Tetradecanoylphorbol Acetate co-treated with Ionomycin] results in decreased expression of FAM13B mRNA (PMID 25613284)
- [Tetradecanoylphorbol Acetate co-treated with Ionomycin] results in decreased expression of FAM149B1 mRNA (PMID 25613284)
- [Tetradecanoylphorbol Acetate co-treated with Ionomycin] results in decreased expression of FAM161B mRNA (PMID 25613284)
- [Tetradecanoylphorbol Acetate co-treated with Ionomycin] affects the expression of FAM162A mRNA (PMID 25613284)
- [Tetradecanoylphorbol Acetate co-treated with Ionomycin] results in increased expression of FAM174A mRNA (PMID 25613284)
- [Tetradecanoylphorbol Acetate co-treated with Ionomycin] results in decreased expression of FAM180B mRNA (PMID 25613284)
- [Tetradecanoylphorbol Acetate co-treated with Ionomycin] results in decreased expression of FAM20A mRNA (PMID 25613284)
- [Tetradecanoylphorbol Acetate co-treated with Ionomycin] results in increased expression of FAM20B mRNA (PMID 25613284)
- [Tetradecanoylphorbol Acetate co-treated with Ionomycin] results in increased expression of FAM20C mRNA (PMID 25613284)
- [Tetradecanoylphorbol Acetate co-treated with Ionomycin] results in decreased expression of FAM32A mRNA (PMID 25613284)
- [Tetradecanoylphorbol Acetate co-treated with Ionomycin] results in increased expression of FAM3C mRNA (PMID 25613284)
- [Tetradecanoylphorbol Acetate co-treated with Ionomycin] results in decreased expression of FAM53B mRNA (PMID 25613284)
- [Tetradecanoylphorbol Acetate co-treated with Ionomycin] results in decreased expression of FAM78A mRNA (PMID 25613284)
- [Tetradecanoylphorbol Acetate co-treated with Ionomycin] results in decreased expression of FAM8A1 mRNA (PMID 25613284)
- [Tetradecanoylphorbol Acetate co-treated with Ionomycin] results in increased expression of FAM98A mRNA (PMID 25613284)
- [Tetradecanoylphorbol Acetate co-treated with Ionomycin] results in increased expression of FAM98B mRNA (PMID 25613284)
- [Tetradecanoylphorbol Acetate co-treated with Ionomycin] results in decreased expression of FAN1 mRNA (PMID 25613284)
- [Tetradecanoylphorbol Acetate co-treated with Ionomycin] results in increased expression of FANCB mRNA (PMID 25613284)
- [Tetradecanoylphorbol Acetate co-treated with Ionomycin] results in decreased expression of FANCF mRNA (PMID 25613284)
- [Tetradecanoylphorbol Acetate co-treated with Ionomycin] results in increased expression of FANCI mRNA (PMID 25613284)
- [Tetradecanoylphorbol Acetate co-treated with Ionomycin] affects the expression of FANCL mRNA (PMID 25613284)
- [Tetradecanoylphorbol Acetate co-treated with Ionomycin] results in increased expression of FANCM mRNA (PMID 25613284)
- [Tetradecanoylphorbol Acetate co-treated with Ionomycin] results in increased expression of FAR1 mRNA (PMID 25613284)
- [Tetradecanoylphorbol Acetate co-treated with Ionomycin] affects the expression of FARS2 mRNA (PMID 25613284)
- [Tetradecanoylphorbol Acetate co-treated with Ionomycin] results in increased expression of FARSB mRNA (PMID 25613284)
- [Tetradecanoylphorbol Acetate co-treated with Ionomycin] results in increased expression of FAS mRNA (PMID 25613284)
- [Tetradecanoylphorbol Acetate co-treated with Ionomycin] results in increased expression of FASLG mRNA (PMID 25613284)
- [Tetradecanoylphorbol Acetate co-treated with Ionomycin] results in increased expression of FASTKD1 mRNA (PMID 25613284)
- [Tetradecanoylphorbol Acetate co-treated with Ionomycin] results in increased expression of FASTKD3 mRNA (PMID 25613284)
- [Tetradecanoylphorbol Acetate co-treated with Ionomycin] results in decreased expression of FBH1 mRNA (PMID 25613284)
- [Tetradecanoylphorbol Acetate co-treated with Ionomycin] results in increased expression of FBL mRNA (PMID 25613284)
- [Tetradecanoylphorbol Acetate co-treated with Ionomycin] results in increased expression of FBLN2 mRNA (PMID 25613284)
- [Tetradecanoylphorbol Acetate co-treated with Ionomycin] results in decreased expression of FBN1 mRNA (PMID 25613284)
- [Tetradecanoylphorbol Acetate co-treated with Ionomycin] results in increased expression of FBXL12 mRNA (PMID 25613284)
- [Tetradecanoylphorbol Acetate co-treated with Ionomycin] results in decreased expression of FBXL14 mRNA (PMID 25613284)
- [Tetradecanoylphorbol Acetate co-treated with Ionomycin] results in decreased expression of FBXL20 mRNA (PMID 25613284)
- [Tetradecanoylphorbol Acetate co-treated with Ionomycin] results in decreased expression of FBXL3 mRNA (PMID 25613284)
- [Tetradecanoylphorbol Acetate co-treated with Ionomycin] results in decreased expression of FBXL4 mRNA (PMID 25613284)
- [Tetradecanoylphorbol Acetate co-treated with Ionomycin] results in increased expression of FBXO11 mRNA (PMID 25613284)
- [Tetradecanoylphorbol Acetate co-treated with Ionomycin] results in decreased expression of FBXO28 mRNA (PMID 25613284)
- [Tetradecanoylphorbol Acetate co-treated with Ionomycin] results in increased expression of FBXO30 mRNA (PMID 25613284)
- [Tetradecanoylphorbol Acetate co-treated with Ionomycin] results in decreased expression of FBXO32 mRNA (PMID 25613284)
- [Tetradecanoylphorbol Acetate co-treated with Ionomycin] results in decreased expression of FBXO38 mRNA (PMID 25613284)
- [Tetradecanoylphorbol Acetate co-treated with Ionomycin] results in increased expression of FBXO4 mRNA (PMID 25613284)
- [Tetradecanoylphorbol Acetate co-treated with Ionomycin] results in increased expression of FBXO45 mRNA (PMID 25613284)
- [Tetradecanoylphorbol Acetate co-treated with Ionomycin] results in decreased expression of FBXO48 mRNA (PMID 25613284)
- [Tetradecanoylphorbol Acetate co-treated with Ionomycin] results in increased expression of FBXO5 mRNA (PMID 25613284)
- [Tetradecanoylphorbol Acetate co-treated with Ionomycin] results in decreased expression of FBXO7 mRNA (PMID 25613284)
- [Tetradecanoylphorbol Acetate co-treated with Ionomycin] affects the expression of FBXO8 mRNA (PMID 25613284)
- [Tetradecanoylphorbol Acetate co-treated with Ionomycin] results in decreased expression of FBXW2 mRNA (PMID 25613284)
- [Tetradecanoylphorbol Acetate co-treated with Ionomycin] results in decreased expression of FBXW4 mRNA (PMID 25613284)
- [Tetradecanoylphorbol Acetate co-treated with Ionomycin] results in decreased expression of FBXW8 mRNA (PMID 25613284)
- [Tetradecanoylphorbol Acetate co-treated with Ionomycin] results in decreased expression of FCHO2 mRNA (PMID 25613284)
- [Tetradecanoylphorbol Acetate co-treated with Ionomycin] results in decreased expression of FCHSD2 mRNA (PMID 25613284)
- [Tetradecanoylphorbol Acetate co-treated with Ionomycin] results in decreased expression of FCRL1 mRNA (PMID 25613284)
- [Tetradecanoylphorbol Acetate co-treated with Ionomycin] results in increased expression of FCRL3 mRNA (PMID 25613284)
- [Tetradecanoylphorbol Acetate co-treated with Ionomycin] results in decreased expression of FCRLA mRNA (PMID 25613284)
- [Tetradecanoylphorbol Acetate co-treated with Ionomycin] results in increased expression of FDX1 mRNA (PMID 25613284)
- [Tetradecanoylphorbol Acetate co-treated with Ionomycin] results in increased expression of FEM1C mRNA (PMID 25613284)
- [Tetradecanoylphorbol Acetate co-treated with Ionomycin] results in increased expression of FEN1 mRNA (PMID 25613284)
- [Tetradecanoylphorbol Acetate co-treated with Ionomycin] results in increased expression of FERMT2 mRNA (PMID 25613284)
- [Tetradecanoylphorbol Acetate co-treated with Ionomycin] results in decreased expression of FES mRNA (PMID 25613284)
- [Tetradecanoylphorbol Acetate co-treated with Ionomycin] results in decreased expression of FEZ2 mRNA (PMID 25613284)
- [Tetradecanoylphorbol Acetate co-treated with Ionomycin] results in decreased expression of FGD3 mRNA (PMID 25613284)
- [Tetradecanoylphorbol Acetate co-treated with Ionomycin] results in increased expression of FGD6 mRNA (PMID 25613284)
- [Tetradecanoylphorbol Acetate co-treated with Ionomycin] results in increased expression of FGF2 mRNA (PMID 25613284)
- [Tetradecanoylphorbol Acetate co-treated with Ionomycin] results in decreased expression of FGFR1 mRNA (PMID 25613284)
- [Tetradecanoylphorbol Acetate co-treated with Ionomycin] results in decreased expression of FGL2 mRNA (PMID 25613284)
- [Tetradecanoylphorbol Acetate co-treated with Ionomycin] results in increased expression of FHIP1B mRNA (PMID 25613284)
- [Tetradecanoylphorbol Acetate co-treated with Ionomycin] results in decreased expression of FHIP2A mRNA (PMID 25613284)
- [Tetradecanoylphorbol Acetate co-treated with Ionomycin] results in decreased expression of FHIT mRNA (PMID 25613284)
- [Tetradecanoylphorbol Acetate co-treated with Ionomycin] results in decreased expression of FHL1 mRNA (PMID 25613284)
- [Tetradecanoylphorbol Acetate co-treated with Ionomycin] results in increased expression of FHL2 mRNA (PMID 25613284)
- [Tetradecanoylphorbol Acetate co-treated with Ionomycin] results in decreased expression of FHL3 mRNA (PMID 25613284)
- [Tetradecanoylphorbol Acetate co-treated with Ionomycin] results in decreased expression of FHOD1 mRNA (PMID 25613284)
- [Tetradecanoylphorbol Acetate co-treated with Ionomycin] results in decreased expression of FICD mRNA (PMID 25613284)
- [Tetradecanoylphorbol Acetate co-treated with Ionomycin] results in decreased expression of FIG4 mRNA (PMID 25613284)
- [Tetradecanoylphorbol Acetate co-treated with Ionomycin] results in increased expression of FIGNL1 mRNA (PMID 25613284)
- [Tetradecanoylphorbol Acetate co-treated with Ionomycin] affects the expression of FILIP1L mRNA (PMID 25613284)
- [Tetradecanoylphorbol Acetate co-treated with Ionomycin] results in decreased expression of FIS1 mRNA (PMID 25613284)
- [Tetradecanoylphorbol Acetate co-treated with Ionomycin] results in decreased expression of FITM1 mRNA (PMID 25613284)
- [Tetradecanoylphorbol Acetate co-treated with Ionomycin] results in increased expression of FKBP10 mRNA (PMID 25613284)
- [Tetradecanoylphorbol Acetate co-treated with Ionomycin] results in increased expression of FKBP11 mRNA (PMID 25613284)
- [Tetradecanoylphorbol Acetate co-treated with Ionomycin] results in increased expression of FKBP4 mRNA (PMID 25613284)
- [Tetradecanoylphorbol Acetate co-treated with Ionomycin] affects the expression of FKBPL mRNA (PMID 25613284)
- [Tetradecanoylphorbol Acetate co-treated with Ionomycin] affects the expression of FLCN mRNA (PMID 25613284)
- [Tetradecanoylphorbol Acetate co-treated with Ionomycin] results in decreased expression of FLI1 mRNA (PMID 25613284)
- [Tetradecanoylphorbol Acetate co-treated with Ionomycin] results in decreased expression of FLNA mRNA (PMID 25613284)
- [Tetradecanoylphorbol Acetate co-treated with Ionomycin] results in increased expression of FLNB mRNA (PMID 25613284)
- [Tetradecanoylphorbol Acetate co-treated with Ionomycin] results in decreased expression of FLOT1 mRNA (PMID 25613284)
- [Tetradecanoylphorbol Acetate co-treated with Ionomycin] results in decreased expression of FLOT2 mRNA (PMID 25613284)
- [Tetradecanoylphorbol Acetate co-treated with Ionomycin] results in increased expression of FLT1 mRNA (PMID 25613284)
- [Tetradecanoylphorbol Acetate co-treated with Ionomycin] results in decreased expression of FLT3 mRNA (PMID 25613284)
- [Tetradecanoylphorbol Acetate co-treated with Ionomycin] results in increased expression of FLVCR1 mRNA (PMID 25613284)
- [Tetradecanoylphorbol Acetate co-treated with Ionomycin] results in decreased expression of FMNL1 mRNA (PMID 25613284)
- [Tetradecanoylphorbol Acetate co-treated with Ionomycin] results in increased expression of FMNL2 mRNA (PMID 25613284)
- [Tetradecanoylphorbol Acetate co-treated with Ionomycin] results in decreased expression of FMNL3 mRNA (PMID 25613284)
- [Tetradecanoylphorbol Acetate co-treated with Ionomycin] results in decreased expression of FMO5 mRNA (PMID 25613284)
- [Tetradecanoylphorbol Acetate co-treated with Ionomycin] results in decreased expression of FMR1 mRNA (PMID 25613284)
- [Tetradecanoylphorbol Acetate co-treated with Ionomycin] results in decreased expression of FN1 mRNA (PMID 25613284)
- [Tetradecanoylphorbol Acetate co-treated with Ionomycin] results in decreased expression of FNBP1L mRNA (PMID 25613284)
- [Tetradecanoylphorbol Acetate co-treated with Ionomycin] results in increased expression of FNDC3A mRNA (PMID 25613284)
- [Tetradecanoylphorbol Acetate co-treated with Ionomycin] results in decreased expression of FNDC3B mRNA (PMID 25613284)
- [Tetradecanoylphorbol Acetate co-treated with Ionomycin] results in decreased expression of FNDC7 mRNA (PMID 25613284)
- [Tetradecanoylphorbol Acetate co-treated with Ionomycin] results in decreased expression of FNIP2 mRNA (PMID 25613284)
- [Tetradecanoylphorbol Acetate co-treated with Ionomycin] results in decreased expression of FOCAD mRNA (PMID 25613284)
- [Tetradecanoylphorbol Acetate co-treated with Ionomycin] results in decreased expression of FOLR2 mRNA (PMID 25613284)
- [Tetradecanoylphorbol Acetate co-treated with Ionomycin] results in increased expression of FOS mRNA (PMID 25613284)
- [Tetradecanoylphorbol Acetate co-treated with Ionomycin] results in increased expression of FOSL1 mRNA (PMID 25613284)
- [Tetradecanoylphorbol Acetate co-treated with Ionomycin] results in increased expression of FOSL2 mRNA (PMID 25613284)
- [Tetradecanoylphorbol Acetate co-treated with Ionomycin] results in increased expression of FOXK2 mRNA (PMID 25613284)
- [Tetradecanoylphorbol Acetate co-treated with Ionomycin] results in decreased expression of FOXO1 mRNA (PMID 25613284)
- [Tetradecanoylphorbol Acetate co-treated with Ionomycin] results in decreased expression of FOXO3 mRNA (PMID 25613284)
- [Tetradecanoylphorbol Acetate co-treated with Ionomycin] results in increased expression of FOXP1 mRNA (PMID 25613284)
- [Tetradecanoylphorbol Acetate co-treated with Ionomycin] results in decreased expression of FPR1 mRNA (PMID 25613284)
- [Tetradecanoylphorbol Acetate co-treated with Ionomycin] results in decreased expression of FPR2 mRNA (PMID 25613284)
- [Tetradecanoylphorbol Acetate co-treated with Ionomycin] affects the expression of FRA10AC1 mRNA (PMID 25613284)
- [Tetradecanoylphorbol Acetate co-treated with Ionomycin] results in increased expression of FRMD4B mRNA (PMID 25613284)
- [Tetradecanoylphorbol Acetate co-treated with Ionomycin] results in decreased expression of FRRS1 mRNA (PMID 25613284)
- [Tetradecanoylphorbol Acetate co-treated with Ionomycin] results in increased expression of FSBP mRNA (PMID 25613284)
- [Tetradecanoylphorbol Acetate co-treated with Ionomycin] results in decreased expression of FST mRNA (PMID 25613284)
- [Tetradecanoylphorbol Acetate co-treated with Ionomycin] results in decreased expression of FTH1 mRNA (PMID 25613284)
- [Tetradecanoylphorbol Acetate co-treated with Ionomycin] results in decreased expression of FTL mRNA (PMID 25613284)
- [Tetradecanoylphorbol Acetate co-treated with Ionomycin] results in increased expression of FUBP1 mRNA (PMID 25613284)
- [Tetradecanoylphorbol Acetate co-treated with Ionomycin] results in decreased expression of FUCA1 mRNA (PMID 25613284)
- [Tetradecanoylphorbol Acetate co-treated with Ionomycin] results in decreased expression of FUCA2 mRNA (PMID 25613284)
- [Tetradecanoylphorbol Acetate co-treated with Ionomycin] results in decreased expression of FUNDC1 mRNA (PMID 25613284)
- [Tetradecanoylphorbol Acetate co-treated with Ionomycin] results in decreased expression of FURIN mRNA (PMID 25613284)
- [Tetradecanoylphorbol Acetate co-treated with Ionomycin] results in increased expression of FUS mRNA (PMID 25613284)
- [Tetradecanoylphorbol Acetate co-treated with Ionomycin] results in increased expression of FXN mRNA (PMID 25613284)
- [Tetradecanoylphorbol Acetate co-treated with Ionomycin] results in decreased expression of FXYD5 mRNA (PMID 25613284)
- [Tetradecanoylphorbol Acetate co-treated with Ionomycin] results in decreased expression of FXYD6 mRNA (PMID 25613284)
- [Tetradecanoylphorbol Acetate co-treated with Ionomycin] results in decreased expression of FYB1 mRNA (PMID 25613284)
- [Tetradecanoylphorbol Acetate co-treated with Ionomycin] results in increased expression of FYTTD1 mRNA (PMID 25613284)
- [Tetradecanoylphorbol Acetate co-treated with Ionomycin] results in increased expression of FZD8 mRNA (PMID 25613284)
- [Tetradecanoylphorbol Acetate co-treated with Ionomycin] results in decreased expression of FZD9 mRNA (PMID 25613284)
- [Tetradecanoylphorbol Acetate co-treated with Ionomycin] results in increased expression of G3BP2 mRNA (PMID 25613284)
- [Tetradecanoylphorbol Acetate co-treated with Ionomycin] results in decreased expression of G6PD mRNA (PMID 25613284)
- [Tetradecanoylphorbol Acetate co-treated with Ionomycin] results in decreased expression of GABARAP mRNA (PMID 25613284)
- [Tetradecanoylphorbol Acetate co-treated with Ionomycin] results in decreased expression of GABARAPL2 mRNA (PMID 25613284)
- [Tetradecanoylphorbol Acetate co-treated with Ionomycin] results in decreased expression of GABBR1 mRNA (PMID 25613284)
- [Tetradecanoylphorbol Acetate co-treated with Ionomycin] results in decreased expression of GABPB2 mRNA (PMID 25613284)
- [Tetradecanoylphorbol Acetate co-treated with Ionomycin] results in decreased expression of GABRQ mRNA (PMID 25613284)
- [Tetradecanoylphorbol Acetate co-treated with Ionomycin] results in decreased expression of GADD45A mRNA (PMID 25613284)
- [Tetradecanoylphorbol Acetate co-treated with Ionomycin] results in increased expression of GADD45G mRNA (PMID 25613284)
- [Tetradecanoylphorbol Acetate co-treated with Ionomycin] results in decreased expression of GALM mRNA (PMID 25613284)
- [Tetradecanoylphorbol Acetate co-treated with Ionomycin] results in increased expression of GALNT1 mRNA (PMID 25613284)
- [Tetradecanoylphorbol Acetate co-treated with Ionomycin] results in decreased expression of GALNT10 mRNA (PMID 25613284)
- [Tetradecanoylphorbol Acetate co-treated with Ionomycin] results in decreased expression of GALNT12 mRNA (PMID 25613284)
- [Tetradecanoylphorbol Acetate co-treated with Ionomycin] results in decreased expression of GALNT6 mRNA (PMID 25613284)
- [Tetradecanoylphorbol Acetate co-treated with Ionomycin] results in increased expression of GAPDHS mRNA (PMID 25613284)
- [Tetradecanoylphorbol Acetate co-treated with Ionomycin] results in decreased expression of GAPT mRNA (PMID 25613284)
- [Tetradecanoylphorbol Acetate co-treated with Ionomycin] results in increased expression of GARS1 mRNA (PMID 25613284)
- [Tetradecanoylphorbol Acetate co-treated with Ionomycin] results in increased expression of GART mRNA (PMID 25613284)
- [Tetradecanoylphorbol Acetate co-treated with Ionomycin] results in decreased expression of GAS2L3 mRNA (PMID 25613284)
- [Tetradecanoylphorbol Acetate co-treated with Ionomycin] results in decreased expression of GAS7 mRNA (PMID 25613284)
- [Tetradecanoylphorbol Acetate co-treated with Ionomycin] results in decreased expression of GATA1 mRNA (PMID 25613284)
- [Tetradecanoylphorbol Acetate co-treated with Ionomycin] results in decreased expression of GATA2 mRNA (PMID 25613284)
- [Tetradecanoylphorbol Acetate co-treated with Ionomycin] results in decreased expression of GATAD2B mRNA (PMID 25613284)
- [Tetradecanoylphorbol Acetate co-treated with Ionomycin] results in decreased expression of GBA1 mRNA (PMID 25613284)
- [Tetradecanoylphorbol Acetate co-treated with Ionomycin] results in decreased expression of GBA2 mRNA (PMID 25613284)
- [Tetradecanoylphorbol Acetate co-treated with Ionomycin] results in decreased expression of GCA mRNA (PMID 25613284)
- [Tetradecanoylphorbol Acetate co-treated with Ionomycin] results in decreased expression of GCH1 mRNA (PMID 25613284)
- [Tetradecanoylphorbol Acetate co-treated with Ionomycin] results in decreased expression of GCKR mRNA (PMID 25613284)
- [Tetradecanoylphorbol Acetate co-treated with Ionomycin] results in increased expression of GCLC mRNA (PMID 25613284)
- [Tetradecanoylphorbol Acetate co-treated with Ionomycin] results in decreased expression of GCLM mRNA (PMID 25613284)
- [Tetradecanoylphorbol Acetate co-treated with Ionomycin] results in increased expression of GCN1 mRNA (PMID 25613284)
- [Tetradecanoylphorbol Acetate co-treated with Ionomycin] results in decreased expression of GCSAM mRNA (PMID 25613284)
- [Tetradecanoylphorbol Acetate co-treated with Ionomycin] results in increased expression of GCSH mRNA (PMID 25613284)
- [Tetradecanoylphorbol Acetate co-treated with Ionomycin] results in decreased expression of GDF9 mRNA (PMID 25613284)
- [Tetradecanoylphorbol Acetate co-treated with Ionomycin] results in decreased expression of GDPD1 mRNA (PMID 25613284)
- [Tetradecanoylphorbol Acetate co-treated with Ionomycin] results in increased expression of GEM mRNA (PMID 25613284)
- [Tetradecanoylphorbol Acetate co-treated with Ionomycin] affects the expression of GEMIN2 mRNA (PMID 25613284)
